Organism: Edwardsiella ictaluri (strain 93-146)

Sub-pathway: precorrin-2 from uroporphyrinogen III
Step 1 of 1: Siroheme synthase, gene cysG (NT01EI_3617), UniProt C5BGP8, EC 2.1.1.107, 1.3.1.76, 4.99.1.4
  uroporphyrinogen III + 2 S-adenosyl-L-methionine = precorrin-2 + 2 S-adenosyl-L-homocysteine + H(+) [RHEA:32459]
  precorrin-2 + NAD(+) = sirohydrochlorin + NADH + 2 H(+) [RHEA:15613]
  siroheme + 2 H(+) = sirohydrochlorin + Fe(2+) [RHEA:24360]
  Function: Multifunctional enzyme that catalyzes the SAM-dependent methylations of uroporphyrinogen III at position C-2 and C-7 to form precorrin-2 via precorrin-1. Then it catalyzes the NAD-dependent ring dehydrogenation of precorrin-2 to yield sirohydrochlorin. Finally, it catalyzes the ferrochelation of sirohydrochlorin to yield siroheme.
  Evidence for the pathway: by sequence model

Sub-pathway: sirohydrochlorin from precorrin-2
Step 1 of 1: Siroheme synthase, gene cysG (NT01EI_3617), UniProt C5BGP8, EC 2.1.1.107, 1.3.1.76, 4.99.1.4
  uroporphyrinogen III + 2 S-adenosyl-L-methionine = precorrin-2 + 2 S-adenosyl-L-homocysteine + H(+) [RHEA:32459]
  precorrin-2 + NAD(+) = sirohydrochlorin + NADH + 2 H(+) [RHEA:15613]
  siroheme + 2 H(+) = sirohydrochlorin + Fe(2+) [RHEA:24360]
  Evidence for the pathway: by sequence model

Sub-pathway: cob(II)yrinate a,c-diamide from sirohydrochlorin (anaerobic route)
Step 6 of 10: Cobalt-precorrin-5B C(1)-methyltransferase, gene cbiD (NT01EI_2190), UniProt C5BFT8, EC 2.1.1.195
  Co-precorrin-5B + S-adenosyl-L-methionine = Co-precorrin-6A + S-adenosyl-L-homocysteine [RHEA:26285]
  Evidence for the pathway: by sequence model

Pathway: adenosylcobalamin biosynthesis (cofactor biosynthesis) in Edwardsiella ictaluri (strain 93-146).
